CFAP20 (chromosome 16 open reading frame 80)
Signalling relations curated in SPIKE. Organism: Homo sapiens.

- Interacts with: YWHAG [PMID 15324660]; SF3A2 [PMID 17332742]